Granulosa cell proliferation of gonadotropin-independent follicles, Reduced leads to disrupted, ovarian cycle
Key event relationship 3142, AOP-Wiki
Upstream event: Granulosa cell proliferation of gonadotropin-independent follicles, Reduced
Downstream event: disrupted, ovarian cycle

Taxa (evidence): mammals (high)
Life stages: Adult, reproductively mature (high)
Sex: Female (high)

Part of:
- Androgen receptor (AR) antagonism leading to decreased fertility in females (AOP 345)

Description:
This KER connects reduced granulosa cell proliferation of early-stage follicles (gonadotropin-independent, up to antral stage) to ovarian cycle irregularities, which include disturbances in the ovarian cycle (e.g. longer cycle) and/or ovulation problems (deferred ovulation or anovulation). Reduced granulosa cell proliferation manifests as reduced follicle growth, which can be observed by follicle counting or staging.

Evidence collection:
Evidence was first collected with a scoping search that provided information for biological plausibility and studies used as empirical evidence. To gather additional empirical evidence, targeted searches were also performed. In short, the first approach combined results from two separate search strings including search terms related to granulosa, follicles, estrus/menstrual cycle, and ovulation. The search resulted in a high number of hits, which were then limited to ones tagged as ‘exposure’ using the RAYYAN tool. The second approach involved using a search string that combined the above strategy with defined chemical compounds resulting in fewer hits. A semi-systematic approach was deemed appropriate since it is considered common knowledge that disturbances in granulosa growth and subsequently follicular growth will also affect the availability of later stages and ultimately ovulation.

Biological plausibility:
Ovarian follicles are composed of a centrally located immature oocyte surrounded by supporting somatic cells where granulosa cells make up the inner layer most closely associated with the oocyte. In humans, it is important to emphasize that all follicles are formed during fetal life and this pool of primordial follicles makes up the ovarian reserve. Once primordial follicles are activated, they can grow into primary follicles as granulosa cells proliferate and change in morphology. This transition is driven by factors produced by either the granulosa cells or the oocytes, notably Kit ligand (KITL). As granulosa cells continue to proliferate, the follicles become secondary, a process regulated by factors including Growth Differentiation Factor 9 (GDF9) and Bone Morphogenetic Protein 15 (BMP15). As more layers of granulosa cells are established, the follicle forms an antral cavity. Up to this stage, the growth and survival of the follicles is not dependent on gonadotropins, and thus do not involve the hypothalamus-pituitary-gonadal signaling axis, which is activated during puberty.
For later stages of follicular maturation and ovulation, the gonadotrophins luteinizing hormone (LH) and follicle-stimulating hormone (FSH) are essential. They are secreted from the anterior pituitary gland upon stimulation from the gonadotropin-releasing hormone (GnRH) from the hypothalamus. LH stimulates androgen production in theca cells of late-stage ovarian follicles, and is used by the neighbor granulosa cells to produce estrogens upon FSH stimulation. The hormones produced by these late-stage follicles and the corpora lutea formed by ovulated follicles, control the release of hormones from hypothalamus and anterior pituitary. The ovarian cycle results from the cyclic changes that occur in the female reproductive tract and are initiated and regulated by the hypothalamic-pituitary-ovarian (HPO) axis.
All stages of follicles can be found in the ovaries of reproductively active adult mammals, with the majority of the follicles being primordial. Only a minority of the primordial follicles ever complete folliculogenesis, with the majority dying by atresia. The granulosa cells are key determinants of follicle fate. Therefore, disruption of granulosa cell proliferation can halt follicular growth. By reducing the number of available earlier-stage gonadotropin-independent follicles, this will also affect the pool of more mature follicles. Consequently, fewer steroid hormones that regulate the ovarian cycle will be produced, leading to disturbances such as longer cycles. Additionally, less mature follicles will be available for ovulation, leading to e.g. deferred ovulation or anovulation. Biological evidence in humans can be provided by the irregular menstrual cycles observed in perimenopausal individuals (O’Connor et al., 2001).

Empirical evidence:
Selected studies demonstrating an effect on early follicles by reducing their population and leading to effects on estrus cyclicity were selected as empirical evidence for the KER. An effect was observed by histologically identifying, staging, and counting the follicles in all of the included studies. Studies that observed a decrease in primordial follicle counts were excluded, as this indicates an effect on the follicular reserve, rather than on follicle growth.
Table 1. In vivo rodent exposure studies demonstrating reduced granulosa cell proliferation leading to ovarian cycle irregularities.
Species | Exposure | Dose | Duration and Age | Reduced granulosa proliferation | Ovarian cycle irregularities | Reference
Wistar rats | 2,4,6-trinitrotoluene (TNT) | 40, 80 g | Single explosion (6 w.o.) | Preantral proportions | Longer diestrus | (Lin et al., 2023)
ICR mice | Perfluorohexane sulfonate (PFHxS) | 5 mg/kg/day intragastrical | 42 days (8 w.o.) | Secondary and antral follicles | Longer diestrus | (Yin et al., 2021)
ICR mice | Pueraria murifica | 100 mg/kg/day in water | 8 weeks (∼10 w.o.) | Primary, secondary, Graffian | Longer estrus | (Jaroenporn et al., 2007)
Sprague Dawley albino rats | Triclocarban | 0.5 mg/l/day in water | GD 5 to PND 21 | Primary, secondary, antral Reduced Ki67 on granulosa | Longer estrus | (Mandour et al., 2021)
Sprague Dawley rats | Di-(2-ethylhexyl)-phthalate (DEHP) | 600 mg/kg/alternate day oral gavage | 60 days (6 w.o.) | Primary, secondary | Longer estrus cycle | (Xu et al., 2010)
CD-1 mice | Phthalate mixture | 20, 200 µg/kg/day oral dosing | GD 10 to birth | Preantral percentage in F3 | Longer metestrus, diestrus in F3 | (Brehm et al., 2020)
CD-1 mice | Di-(2-ethylhexyl)-phthalate (DEHP) | 200 µg/kg/day 500mg/kg/day oral dosing | GD 11 to birth | Preantral percentage in F3 | Shorter prestrus, longer metestrus/diestrus | (Brehm et al., 2018)
ICR mice | Perfluorooctane sulfonate (PFOS) | 0.1 mg/kg/day in water | 4 months (12 w.o.) | Antral | Longer diestrus | (Feng et al., 2015)
Sprague Dawley rats | Perfluorooctanoate (PFOA), perfluorooctane sulfonate (PFOS) | 0.1 mg/kg/day subcutaneous injection | 5 days (PND 1–5 or PND 26–30) | Primary and secondary | Longer diestrus, acyclicity | (Du et al., 2019)
Sprague Dawley rats | 3,3′,4,4′,5-Pentachlorobiphenyl(PCB126) | 250 ng/kg/day 7.5 μg/kg/day oral dosing | Day 13-19 post-conception | Antral | Longer diestrus | (Muto et al., 2003)
Wistar rats | 1-bromopropane | 400 ppm inhalation 8h/day | 12 weeks (10 w.o.) | Primary, secondary, antral | Longer diestrus | (Yamada et al., 2003)
Table 2. In vivo rodent model demonstrating reduced granulosa cell proliferation leading to ovarian cycle irregularities.
Model | Reduced granulosa proliferation | Ovarian cycle irregularities | Reference
DHT-treated NOD/ShiLtJ mice (polycystic ovarian syndrome model) | Preantral, small antral | Longer metestrus/diestrus, shorter proestrus | (Binder et al., 2023)
Maternal high-fat diet Sprague-Dawley rats | Secondary | Irregular cycle | (Zhou et al., 2019)
Akt1-/- mice | Early antral, antral, Graffian Reduced BrdU incorporation in granulosa of secondary | Longer diestrus | (Brown et al., 2010)
GCARKOEx2 | Antral | Longer estrus cycle | (Sen & Hammes, 2010)
GCARKOEx3 | Preantral, antral | Longer estrus cycle | (Walters et al., 2012)

Uncertainties and inconsistencies:
The studies included as empirical evidence report decreased numbers of growing follicles of early stages. However, some of the studies also report increased atresia, which could imply that the observations of altered follicle numbers are a result of stage-specific atresia rather than decreased follicular growth.
During our evidence collection, we identified studies that observed changes in follicle numbers with no effects on the ovarian cycle (Guerra et al., 2011; Ulker et al., 2020). An additional uncertainty is that estrus cyclicity is an endpoint potentially affected by different experimental set-ups, for example, group size, study length and statistical analyses (Goldman et al., 2007). Lastly, ovarian cycle irregularities indicate disturbances in any parts of the Hypothalamic-Pituitary-Ovarian (HPO) axis, which regulates reproductive processes. Therefore, direct effects on hypothalamus and pituitary can lead to uncertainties.

Response-response relationship:
The nature of the response-response relationship between reduced granulosa cell proliferation and ovarian cycle irregularities is not clear, therefore, at present, the quantitative understanding of this KER is rated ‘low’.

Time scale:
Studies included in establishing this KER exhibit observed changes upon a singular acute exposure, in the case of the TNT study presented in the empirical evidence (Lin et al., 2023).

Feedback loops:
During the ovarian cycle, there is a feedback loop between the hypothalamus, anterior pituitary gland and the ovary. In brief, the hypothalamus produces gonadotropin-releasing hormone (GnRH), stimulating the anterior pituitary to produce gonadotropins luteinizing hormone (LH) and follicle-stimulating hormone (FSH) that in turn stimulate growth of ovarian follicles and the production of androgens in theca cells and estrogens in granulosa (Jamnongjit & Hammes, 2006). The estrogens produced by the granulosa along with the progesterone from the corpus luteum feedback to hypothalamus and anterior pituitary gland, to control their release.

Taxonomic applicability:
This KER refers to females, as it refers to the primary component of the female reproductive system, the ovary and it includes all mammals. Although follicle activation and growth can occur at all ages, the ovarian cycle can only be completed upon sexual maturation, therefore the life stage applicability is defined as ‘Adult, reproductively mature’. The supporting empirical evidence includes rodent studies and biological plausibility additionally includes humans. However, the taxonomic applicability can be expanded to other mammals as follicle growth is the basic principle driving the ovarian cycle in all mammalian species.

References:
Binder, A. K., Peecher, D. L., Qvigstad, A. J., Gutierrez, S. D., Magaña, J., Banks, D. B., & Korach, K. S. (2023). Differential Strain-dependent Ovarian and Metabolic Responses in a Mouse Model of PCOS. Endocrinology (United States), 164(4). https://doi.org/10.1210/endocr/bqad024
Brehm, E., Rattan, S., Gao, L., & Flaws, J. A. (2018). Prenatal exposure to Di(2-ethylhexyl) phthalate causes long-term transgenerational effects on female reproduction in mice. Endocrinology, 159(2), 795–809. https://doi.org/10.1210/en.2017-03004
Brehm, E., Zhou, C., Gao, L., & Flaws, J. A. (2020). Prenatal exposure to an environmentally relevant phthalate mixture accelerates biomarkers of reproductive aging in a multiple and transgenerational manner in female mice. Reproductive Toxicology, 98, 260–268. https://doi.org/10.1016/j.reprotox.2020.10.009
Brown, C., Larocca, J., Pietruska, J., Ota, M., Anderson, L., Smith, S. D., Weston, P., Rasoulpour, T., & Hixon, M. L. (2010). Subfertility Caused by Altered Follicular Development and Oocyte Growth in Female Mice Lacking PKBalpha/Akt1 1. BIOLOGY OF REPRODUCTION, 82, 246–256. https://doi.org/10.1095/biolreprod.109.077925
Du, G., Hu, J., Huang, Z., Yu, M., Lu, C., Wang, X., & Wu, D. (2019). Neonatal and juvenile exposure to perfluorooctanoate (PFOA) and perfluorooctane sulfonate (PFOS): Advance puberty onset and kisspeptin system disturbance in female rats. Ecotoxicology and Environmental Safety, 167, 412–421. https://doi.org/10.1016/j.ecoenv.2018.10.025
Feng, X., Wang, X., Cao, X., Xia, Y., Zhou, R., & Chen, L. (2015). Chronic exposure of female mice to an environmental level of perfluorooctane sulfonate suppresses estrogen synthesis through reduced histone h3k14 acetylation of the StAR promoter leading to deficits in follicular development and ovulation. Toxicological Sciences, 148(2), 368–379. https://doi.org/10.1093/toxsci/kfv197
Goldman, J. M., Murr, A. S., & Cooper, R. L. (2007). The rodent estrous cycle: Characterization of vaginal cytology and its utility in toxicological studies. In Birth Defects Research Part B - Developmental and Reproductive Toxicology (Vol. 80, Issue 2, pp. 84–97). https://doi.org/10.1002/bdrb.20106
Guerra, M. T., de Toledo, F. C., & Kempinas, W. D. G. (2011). In utero and lactational exposure to fenvalerate disrupts reproductive function in female rats. Reproductive Toxicology, 32(3), 298–303. https://doi.org/10.1016/j.reprotox.2011.08.002
Jamnongjit, M., & Hammes, S. R. (2006). Ovarian Steroids: The Good, the Bad, and the Signals that Raise Them. Cell Cycle. https://doi.org/10.4161/cc.5.11.2803
Jaroenporn, S., Malaivijitnond, S., Wattanasirmkit, K., Watanabe, G., Taya, K., & Cherdshewasart, W. (2007). Assessment of Fertility and Reproductive Toxicity in Adult Female Mice after Long-Term Exposure to Pueraria mirifica Herb. In Journal of Reproduction and Development (Vol. 53, Issue 5).
Lin, D., Chen, Y., Liang, L., Huang, Z., Guo, Y., Cai, P., & Wang, W. (2023). Effects of exposure to the explosive and environmental pollutant 2,4,6-trinitrotoluene on ovarian follicle development in rats. Environmental Science and Pollution Research, 30(42), 96412–96423. https://doi.org/10.1007/s11356-023-29161-w
Mandour, D. A., Aidaros, A. A. M., & Mohamed, S. (2021). Potential long-term developmental toxicity of in utero and lactational exposure to Triclocarban (TCC) in hampering ovarian folliculogenesis in rat offspring. Acta Histochemica, 123(6). https://doi.org/10.1016/j.acthis.2021.151772
Muto, T., Imano, N., Nakaaki, K., Takahashi, H., Hano, H., Wakui, S., & Furusato, M. (2003). Estrous cyclicity and ovarian follicles in female rats after prenatal exposure to 3,3′,4,4′,5-pentachlorobiphenyl. Toxicology Letters, 143(3), 271–277. https://doi.org/10.1016/S0378-4274(03)00175-9
O’Connor, K. A., Holman, D. J., & Wood, J. W. (2001). Menstrual cycle variability and the perimenopause. American Journal of Human Biology, 13(4), 465–478. https://doi.org/10.1002/ajhb.1078
Sen, A., & Hammes, S. R. (2010). Granulosa cell-specific androgen receptors are critical regulators of ovarian development and function. Molecular Endocrinology, 24(7), 1393–1403. https://doi.org/10.1210/me.2010-0006
Ulker, N., Yardimci, A., Kaya Tektemur, N., Bulmus, O., Kaya, S. O., Bulmus, F. G., Turk, G., & Canpolat, S. (2020). Irisin may have a role in pubertal development and regulation of reproductive function in rats. https://doi.org/10.1530/REP
Walters, K. A., Middleton, L. J., Joseph, S. R., Hazra, R., Jimenez, M., Simanainen, U., Allan, C. M., & Handelsman, D. J. (2012). Targeted loss of androgen receptor signaling in murine granulosa cells of preantral and antral follicles causes female subfertility. Biology of Reproduction, 87(6). https://doi.org/10.1095/biolreprod.112.102012
Xu, C., Chen, J. A., Qiu, Z., Zhao, Q., Luo, J., Yang, L., Zeng, H., Huang, Y., Zhang, L., Cao, J., & Shu, W. (2010). Ovotoxicity and PPAR-mediated aromatase downregulation in female Sprague-Dawley rats following combined oral exposure to benzo[a]pyrene and di-(2-ethylhexyl) phthalate. Toxicology Letters, 199(3), 323–332. https://doi.org/10.1016/j.toxlet.2010.09.015
Yamada, T., Ichihara, G., Wang, H., Yu, X., Maeda, K.-I., Tsukamura, H., Kamijima, M., Nakajima, T., & Takeuchi, Y. (2003). Exposure to 1-Bromopropane Causes Ovarian Dysfunction in Rats. https://academic.oup.com/toxsci/article/71/1/96/1639572
Yin, X., Di, T., Cao, X., Liu, Z., Xie, J., & Zhang, S. (2021). Chronic exposure to perfluorohexane sulfonate leads to a reproduction deficit by suppressing hypothalamic kisspeptin expression in mice. Journal of Ovarian Research, 14(1). https://doi.org/10.1186/s13048-021-00903-z
Zhou, Z., Lin, Q., Xu, X., Illahi, G. S., Dong, C., & Wu, X. (2019). Maternal high-fat diet impairs follicular development of offspring through intraovarian kisspeptin/GPR54 system. Reproductive Biology and Endocrinology, 17(1). https://doi.org/10.1186/s12958-019-0457-z